OptFlux repository model iAC560: Exchange and demand reactions
Organism: Leishmania major strain Friedlin
64 reactions.

Boundary reactions, extracellular_space, both ways: 5 Methylthioadenosine; alpha D glucose; Acetate; D Alanine; L Alanine; L Arginine; L Ascorbate; L Asparagine; L Aspartate; beta D glucose; Biotin; Calcium; Choline; Cholesterol; Citrate; CO2; L Cysteine; Deoxyribose; Ergosterol; Folate; L Glutamine; L Glutamate; Glycine; Glycerol; Reduced glutathione; Guanine; H; H2O; Hydrogen sulfide; L Histidine; Hypoxanthine; L Isoleucine; myo Inositol; D Lactate; L Leucine; L Lysine; L Malate; L Methionine; Nicotinate; Nicotinamide; Ammonia; Ammonium; O2; L Phenylalanine; Phosphate; R Pantothenate; Diphosphate; L Proline; Pyridoxal; Pyridoxine; Pyruvate; D Ribose; L Serine; Sulfate; Succinate; L Threonine; Thymine; L Tryptophan; L Tyrosine; Uracil; Urea; L Valine; Xanthine; Zymosterol.